ZBTB3 (Homo sapiens): relations recorded in Comparative Toxicogenomics Database
Pathway Commons computed the links between genes from records about chemicals. Many just mean that two genes share a chemical or a treatment in the cited papers.

ZBTB3 has its expression controlled by NOG [PMID 27188386].
ZBTB3 is affected by 2-palmitoylglycerol [PMID 37199045]; FR900359 [PMID 37730182]; N(alpha)-methyl-L-tryptophan [PMID 31054353]; atrazine [PMID 22378314]; bortezomib [PMID 20977926]; copper(II) sulfate [PMID 19549813]; coumarin [PMID 35688186]; dorsomorphin [PMID 27188386]; formaldehyde [PMID 20655997]; hydrogen peroxide [PMID 20044591]; methylmercury chloride [PMID 28001369]; phenylmercury acetate [PMID 26272509, 27188386]; urethane [PMID 28818685]; valproic acid [PMID 23179753, 25979313, 26272509, 27188386, 28001369]; vorinostat [PMID 27188386].